Data on one enzyme class from the literature (BRENDA)
Reaction: a 12-hydroxyjasmonoyl-L-amino acid + 2 [reduced NADPH-hemoprotein reductase] + 2 O2 = a 12-hydroxy-12-oxojasmonoyl-L-amino acid + 2 [oxidized NADPH-hemoprotein reductase] + 3 H2O

Poudel, A.N.; Zhang, T.; Kwasniewski, M.; Nakabayashi, R.; Saito, K.; Koo, A.J. Mutations in jasmonoyl-L-isoleucine-12-hydroxylases suppress multiple JA-dependent wound responses in Arabidopsis thaliana (2016), Biochim. Biophys. Acta, 1861, 1396-1408 .
Organisms: Arabidopsis thaliana
Substrates and products: 12-hydroxyjasmonoyl-L-isoleucine + [reduced NADPH-hemoprotein reductase] + O2 -> 12-hydroxy-12-oxojasmonoyl-L-isoleucine + [oxidized NADPH-hemoprotein reductase] + H2O
Source tissue: leaf

Kandel, S.; Sauveplane, V.; Compagnon, V.; Franke, R.; Millet, Y.; Schreiber, L.; Werck-Reichhart, D.; Pinot, F. Characterization of a methyl jasmonate and wounding-responsive cytochrome P450 of Arabidopsis thaliana catalyzing dicarboxylic fatty acid formation in vitro (2007), FEBS J., 274, 5116-5127 .
Organisms: Arabidopsis thaliana
Substrates and products: 12-hydroxy-dodecanoic acid + reduced NADPH-hemoprotein reductase + O2 -> 12-oxo-dodecanoic acid + oxidized NADPH-hemoprotein reductase + H2O; 12-hydroxyjasmonoyl-L-isoleucine + reduced NADPH-hemoprotein reductase + O2 -> 12-hydroxy-12-oxojasmonoyl-L-isoleucine + oxidized NADPH-hemoprotein reductase + H2O; 12-hydroxylauric acid + reduced NADPH-hemoprotein reductase + O2 -> 12-hydroxy-dodecanoic acid + oxidized NADPH-hemoprotein reductase + H2O; 12-oxo-dodecanoic acid + reduced NADPH-hemoprotein reductase + O2 -> dodecadioic acid + oxidized NADPH-hemoprotein reductase + H2O
Expression: up-regulated (enzyme expression is induced by methyl jasmonate and wounding)
Source tissue: leaf
Subunits: x * 56566, calculated from amino acid sequence
pI: 8.1 (calculated from amino acid sequence)
Cloning: expressed in Saccharomyces cerevisiae strain WAT11

Heitz, T.; Widemann, E.; Lugan, R.; Miesch, L.; Ullmann, P.; Desaubry, L.; Holder, E.; Grausem, B.; Kandel, S.; Miesch, M.; Werck-Reichhart, D.; Pinot, F. Cytochromes P450 CYP94C1 and CYP94B3 catalyze two successive oxidation steps of plant hormone jasmonoyl-isoleucine for catabolic turnover (2012), J. Biol. Chem., 287, 6296-6306 .
Organisms: Arabidopsis thaliana
Natural substrates and products: 12-hydroxyjasmonoyl-L-isoleucine + [reduced NADPH-hemoprotein reductase] + O2 -> 12-hydroxy-12-oxojasmonoyl-L-isoleucine + [oxidized NADPH-hemoprotein reductase] + H2O
Source tissue: leaf
Cloning: expressed in Saccharomyces cerevisiae WAT11 cells

Koo, A.J.; Thireault, C.; Zemelis, S.; Poudel, A.N.; Zhang, T.; Kitaoka, N.; Brandizzi, F.; Matsuura, H.; Howe, G.A. Endoplasmic reticulum-associated inactivation of the hormone jasmonoyl-L-isoleucine by multiple members of the cytochrome P450 94 family in Arabidopsis (2014), J. Biol. Chem., 289, 29728-29738 .
Organisms: Arabidopsis thaliana
Natural substrates and products: 12-hydroxyjasmonoyl-L-isoleucine + [reduced NADPH-hemoprotein reductase] + O2 -> 12-hydroxy-12-oxojasmonoyl-L-isoleucine + [oxidized NADPH-hemoprotein reductase] + H2O
Localisation: endoplasmic reticulum
Source tissue: leaf

Aubert, Y.; Widemann, E.; Miesch, L.; Pinot, F.; Heitz, T. CYP94-mediated jasmonoyl-isoleucine hormone oxidation shapes jasmonate profiles and attenuates defence responses to Botrytis cinerea infection (2015), J. Exp. Bot., 66, 3879-3892 .
Organisms: Arabidopsis thaliana
Substrates and products: 12-hydroxyjasmonoyl-L-isoleucine + [reduced NADPH-hemoprotein reductase] + O2 -> 12-hydroxy-12-oxojasmonoyl-L-isoleucine + [oxidized NADPH-hemoprotein reductase] + H2O
Expression: up-regulated (gene expression is clearly upregulated after fungal infection with Botrytis cinerea)
Source tissue: leaf

Widemann, E.; Grausem, B.; Renault, H.; Pineau, E.; Heinrich, C.; Lugan, R.; Ullmann, P.; Miesch, L.; Aubert, Y.; Miesch, M.; Heitz, T.; Pinot, F. Sequential oxidation of jasmonoyl-phenylalanine and jasmonoyl-isoleucine by multiple cytochrome P450 of the CYP94 family through newly identified aldehyde intermediates (2015), Phytochemistry, 117, 388-399 .
Organisms: Arabidopsis thaliana
Substrates and products: 12-hydroxyjasmonoyl-L-isoleucine + [reduced NADPH-hemoprotein reductase] + O2 -> 12-hydroxy-12-oxojasmonoyl-L-isoleucine + [oxidized NADPH-hemoprotein reductase] + H2O
Cloning: expressed in Saccharomyces cerevisiae WAT11 cells

Bruckhoff, V.; Haroth, S.; Feussner, K.; Koenig, S.; Brodhun, F.; Feussner, I. Functional characterization of CYP94-genes and identification of a novel jasmonate catabolite in flowers (2016), PLoS ONE, 11, e0159875 .
Organisms: Arabidopsis thaliana
Substrates and products: jasmonoyl-L-isoleucine + [reduced NADPH-hemoprotein reductase] + O2 -> 12-hydroxyjasmonoyl-L-isoleucine + [oxidized NADPH-hemoprotein reductase] + H2O
Function: physiological function (the enzyme plays an essential role for jasmonate response after wounding)
Source tissue: flower; leaf; root; seedling

Enzyme: EC 1.14.14.49: 12-hydroxyjasmonoyl-L-amino acid 12-hydroxylase.
Class: Oxidoreductases > Acting on paired donors, with incorporation or reduction of molecular oxygen > With reduced flavin or flavoprotein as one donor, and incorporation of one atom of oxygen into the other donor
Synonyms: CYP94C1, CYP94C3, jasmonoyl-L-isoleucine-12-hydroxylase
Poudel 2016, Protein: CYP94C1 (Q9ZUX1) (ecotype Columbia-0)
Poudel 2016, Names used: CYP94C1; jasmonoyl-L-isoleucine-12-hydroxylase
Kandel 2007, Protein: CYP94C1 (Q9ZUX1) (ecotype Col-0)
Kandel 2007, Names used: CYP94C1
Heitz 2012, Names used: CYP94C3
Koo 2014, Protein: CYP94C1 (Q9ZUX1) (ecotype Col-0)
Koo 2014, Names used: CYP94C1
Aubert 2015, Protein: CYP94C1 (Q9ZUX1)
Aubert 2015, Names used: CYP94C1
Widemann 2015, Protein: CYP94C1 (Q9ZUX1) (ecotype Columbia-0)
Widemann 2015, Names used: CYP94C1
Bruckhoff 2016, Protein: CYP94C1 (Q9ZUX1) (ecotype Col-0)
Bruckhoff 2016, Names used: CYP94C1